Mir128-1 (MGI:MGI:2676813)
Organism: Mus musculus
Type: Gene Ontology causal activity model

Annotated activities:
- Mir128-1 acts causally upstream of or within long-term synaptic potentiation [expression pattern: PMID 25858512]
- Mir128-1 acts causally upstream of or within ossification [direct assay: PMID 25751060]
- Mir128-1 has protein binding; input Lin28a [physical interaction: PMID 18604195]